SBML model, repository fair-pbk/pbk_cd_cui_2026: pbk_cd_cui_2026

Cd PBK (Cui et al, 2026): Notes: Some changes in parameters needs to be set active when modeling factory dust and women

Compartments: Lung (size 1) ; GI Lumen (size 1) ; Extra Tissue Blood; liver blood ; liver tissue ; kidney blood ; Kidney tissue ; rest of body blood ; rest of body tissue ; filtrate compartment (size 1) ; urine compartment (size 1) ; feces compartment (size 1) 

Species
- amount in lung: symbol ALU; in Lung; initial 0
- amount in gut lumen: symbol AGILumen; in GI Lumen; initial 0
- free amount in extra tissue blood: symbol AETB_Free; in Extra Tissue Blood; initial 0
- Plasma protein bound amount in extra tissue blood: symbol AETB_PP; in Extra Tissue Blood; initial 0
- Red blood cell bound amount in extra tissue blood: symbol AETB_RBC; in Extra Tissue Blood; initial 0
- free amount in liver blood: symbol ALiverB_Free; in liver blood; initial 0
- Plasma protein bound amount in liver blood: symbol ALiverB_PP; in liver blood; initial 0
- Red blood cell bound amount in liver blood: symbol ALiverB_RBC; in liver blood; initial 0
- free amount in liver tissue: symbol ALiverT_Free; in liver tissue; initial 0
- metallothionine bound amount in liver tissue: symbol ALiverT_MT; in liver tissue; initial 0
- free amount in kidney blood: symbol AKidneyB_Free; in kidney blood; initial 0
- Plasma protein bound amount in kidney blood: symbol AKidneyB_PP; in kidney blood; initial 0
- Red blood cell bound amount in kidney blood: symbol AKidneyB_RBC; in kidney blood; initial 0
- free amount in kidney tissue: symbol AKidneyT_Free; in Kidney tissue; initial 0
- metallothionine bound amount in kidney tissue: symbol AKidneyT_MT; in Kidney tissue; initial 0
- free amount in rest of body blood: symbol ARBB_Free; in rest of body blood; initial 0
- Plasma protein bound amount in rest of body blood: symbol ARBB_PP; in rest of body blood; initial 0
- Red blood cell bound amount in rest of body blood: symbol ARBB_RBC; in rest of body blood; initial 0
- free amount in rest of body tissue: symbol ARBT_Free; in rest of body tissue; initial 0
- free amount in filtrate: symbol AFiltrate_Free; in filtrate compartment; initial 0
- metallothionine bound amount in filtrate: symbol AFiltrate_MT; in filtrate compartment; initial 0
- amount urine from filtrate: symbol AUrineFiltrate; in urine compartment; initial 0
- amount in urine from kidney tissue: symbol AUrineKidneyTissue; in urine compartment; initial 0
- amount in feces from unabsorbed GI lumen fraction: symbol AFecesUnabsorbed; in feces compartment; initial 0
- amount in feces from biliary excretion: symbol AFecesBile; in feces compartment; initial 0
- amount in feces from from intestine walls excreted: symbol AFecesIT; in feces compartment; initial 0

Reactions
1. _J0: amount in lung <=> amount in gut lumen
   rate = C4 * ALU
2. _J1: amount in lung <=> free amount in extra tissue blood
   rate = uptake2_Lung
3. _J2: amount in lung <=> Plasma protein bound amount in extra tissue blood
   rate = uptake1_Lung
4. _J3: amount in gut lumen <=> free amount in liver blood
   rate = uptake2_GI
5. _J4: amount in gut lumen <=> Plasma protein bound amount in liver blood
   rate = uptake1_GI
6. _J5: free amount in extra tissue blood <=> free amount in liver blood
   rate = QL * CABlood_Free
7. _J6: Plasma protein bound amount in extra tissue blood <=> Plasma protein bound amount in liver blood
   rate = QL * CABlood_PP
8. _J7: Red blood cell bound amount in extra tissue blood <=> Red blood cell bound amount in liver blood
   rate = QL * CABlood_RBC
9. _J8: free amount in extra tissue blood <=> free amount in kidney blood
   rate = QK * CABlood_Free
10. _J9: Plasma protein bound amount in extra tissue blood <=> Plasma protein bound amount in kidney blood
   rate = QK * CABlood_PP
11. _J10: Red blood cell bound amount in extra tissue blood <=> Red blood cell bound amount in kidney blood
   rate = QK * CABlood_RBC
12. _J11: free amount in extra tissue blood <=> free amount in rest of body blood
   rate = QRB * CABlood_Free
13. _J12: Plasma protein bound amount in extra tissue blood <=> Plasma protein bound amount in rest of body blood
   rate = QRB * CABlood_PP
14. _J13: Red blood cell bound amount in extra tissue blood <=> Red blood cell bound amount in rest of body blood
   rate = QRB * CABlood_RBC
15. _J14: Plasma protein bound amount in extra tissue blood <=> free amount in extra tissue blood
   rate = k5 * AETB_PP
16. _J15: free amount in extra tissue blood <=> Plasma protein bound amount in extra tissue blood
   rate = k6 * AETB_Free * PP
17. _J16: Red blood cell bound amount in extra tissue blood <=> free amount in extra tissue blood
   rate = C16 * AETB_RBC
18. _J17: free amount in extra tissue blood <=> Red blood cell bound amount in extra tissue blood
   rate = CX * AETB_Free * RBC
19. _J18: free amount in liver blood <=> free amount in extra tissue blood
   rate = QL * CVLiverB_Free
20. _J19: free amount in liver blood <=> Plasma protein bound amount in liver blood
   rate = k6 * ALiverB_Free * PP
21. _J20: free amount in liver blood <=> Red blood cell bound amount in liver blood
   rate = CX * ALiverB_Free * RBC
22. _J21: Plasma protein bound amount in liver blood <=> Plasma protein bound amount in extra tissue blood
   rate = QL * CVLiverB_PP
23. _J22: Plasma protein bound amount in liver blood <=> free amount in liver blood
   rate = k5 * ALiverB_PP
24. _J23: Red blood cell bound amount in liver blood <=> Red blood cell bound amount in extra tissue blood
   rate = QL * CVLiverB_RBC
25. _J24: Red blood cell bound amount in liver blood <=> free amount in liver blood
   rate = C16 * ALiverB_RBC
26. _J25: free amount in liver tissue <=> free amount in liver blood
   rate = C13 * CLiverT_Free
27. _J26: free amount in liver blood <=> free amount in liver tissue
   rate = C12 * CVLiverB_Free
28. _J27: metallothionine bound amount in liver tissue <=> free amount in liver tissue
   rate = k12 * ALiverT_MT
29. _J28: free amount in liver tissue <=> metallothionine bound amount in liver tissue
   rate = k13 * ALiverT_Free * MTL
30. _J29: metallothionine bound amount in liver tissue <=> Plasma protein bound amount in liver blood
   rate = C14 * CLiverT_MT
31. _J30: free amount in kidney blood <=> free amount in extra tissue blood
   rate = QK * CVKidneyB_Free
32. _J31: free amount in kidney blood <=> Plasma protein bound amount in kidney blood
   rate = k6 * AKidneyB_Free * PP
33. _J32: free amount in kidney blood <=> Red blood cell bound amount in kidney blood
   rate = CX * AKidneyB_Free * RBC
34. _J33: Plasma protein bound amount in kidney blood <=> Plasma protein bound amount in extra tissue blood
   rate = QK * CVKidneyB_PP
35. _J34: Plasma protein bound amount in kidney blood <=> free amount in kidney blood
   rate = k5 * AKidneyB_PP
36. _J35: Red blood cell bound amount in kidney blood <=> Red blood cell bound amount in extra tissue blood
   rate = QK * CVKidneyB_RBC
37. _J36: Red blood cell bound amount in kidney blood <=> free amount in kidney blood
   rate = C16 * AKidneyB_RBC
38. _J37: metallothionine bound amount in kidney tissue <=> free amount in kidney tissue
   rate = k20 * AKidneyT_MT
39. _J38: free amount in kidney tissue <=> metallothionine bound amount in kidney tissue
   rate = k21 * AKidneyT_Free * MTK
40. _J39: free amount in kidney tissue <=> free amount in kidney blood
   rate = C18 * CKidneyT_Free
41. _J40: metallothionine bound amount in filtrate <=> metallothionine bound amount in kidney tissue
   rate = C17 * AFiltrate_MT
42. _J41: free amount in rest of body blood <=> free amount in extra tissue blood
   rate = QRB * CVRBB_Free
43. _J42: free amount in rest of body blood <=> Plasma protein bound amount in rest of body blood
   rate = k6 * ARBB_Free * PP
44. _J43: free amount in rest of body blood <=> Red blood cell bound amount in rest of body blood
   rate = CX * ARBB_Free * RBC
45. _J44: Plasma protein bound amount in rest of body blood <=> Plasma protein bound amount in extra tissue blood
   rate = QRB * CVRBB_PP
46. _J45: Plasma protein bound amount in rest of body blood <=> free amount in rest of body blood
   rate = k5 * ARBB_PP
47. _J46: Red blood cell bound amount in rest of body blood <=> Red blood cell bound amount in extra tissue blood
   rate = QRB * CVRBB_RBC
48. _J47: Red blood cell bound amount in rest of body blood <=> free amount in rest of body blood
   rate = C16 * ARBB_RBC
49. _J48: free amount in rest of body tissue <=> free amount in rest of body blood
   rate = C10 * CRBT_Free
50. _J49: free amount in rest of body blood <=> free amount in rest of body tissue
   rate = C9 * CVRBB_Free
51. _J50: free amount in kidney blood <=> free amount in filtrate
   rate = k16 * CVKidneyB_Free
52. _J51: Plasma protein bound amount in kidney blood <=> metallothionine bound amount in filtrate
   rate = k15 * CVKidneyB_PP
53. _J52: free amount in filtrate <=> amount urine from filtrate
   rate = k18 * AFiltrate_Free
54. _J53: metallothionine bound amount in filtrate <=> amount urine from filtrate
   rate = (1 - C17) * AFiltrate_MT
55. _J54: free amount in kidney tissue <=> amount in urine from kidney tissue
   rate = C19 * AKidneyT_Free
56. _J55: metallothionine bound amount in kidney tissue <=> amount in urine from kidney tissue
   rate = C19 * AKidneyT_MT
57. _J56: free amount in liver tissue <=> amount in feces from biliary excretion
   rate = C15 * ALiverT_Free
58. _J57: free amount in rest of body tissue <=> amount in feces from from intestine walls excreted
   rate = C11 * ARBT_Free

Rules and equations
- ExtraTissueBlood = VETB
- LiverBlood = VLiverB
- LiverTissue = VLiverT
- KidneyBlood = VKidneyB
- KidneyTissue = VKidneyT
- RestofBodyBlood = VRBB
- RestofBodyTissue = VRBT
- Age = time / 365 + AgeInit
- VB = FVB * BWl
- VL = Iwa * (BWl / BWa)^0.85
- VLiverB = FVLB * VL
- VLiverT = (1 - FVLB) * VL
- VK = kwa * (BWl / BWa)^0.84
- VKidneyB = FVKB * VK
- VKidneyT = (1 - FVKB) * VK
- A = VB - VLiverB - VKidneyB
- B = BWl - VL - VK
- VETB = (A - FVRBB * B) / (1 - FVRBB)
- VRB = B - VETB
- VRBB = FVRBB * VRB
- VRBT = (1 - FVRBB) * VRB
- Lbm = 0.88 * BWl
- tmp = (Lbm - 8.58) / 0.0272 / 1000
- UCER = {0.5 if tmp < 0.5; otherwise tmp}
- QCB = 15 * BWl^0.74 * 24
- QL = FQL * QCB
- QK = FQK * QCB
- FQRB = 1 - FQL - FQK
- QRB = FQRB * QCB
- C14 = f9 * QL
- C13 = f10 * QL
- C12 = f11 * QL
- k15 = f15 * QK
- k16 = f16 * QK
- C17 = {C17x - C17x / 3 * (Age - 30) / 50 if Age > 30; otherwise C17x}
- C19 = {C19x + C21 * (Age - 30) if Age > 30; otherwise C19x}
- C18 = f22 * QK
- C10 = f23 * QRB
- C9 = f24 * QRB
- CABlood_Free = AETB_Free / VETB
- CABlood_PP = AETB_PP / VETB
- CABlood_RBC = AETB_RBC / VETB
- CVLiverB_Free = ALiverB_Free / VLiverB
- CVLiverB_PP = ALiverB_PP / VLiverB
- CVLiverB_RBC = ALiverB_RBC / VLiverB
- CLiverT_Free = ALiverT_Free / VLiverT
- CLiverT_MT = ALiverT_MT / VLiverT
- CVKidneyB_Free = AKidneyB_Free / VKidneyB
- CVKidneyB_PP = AKidneyB_PP / VKidneyB
- CVKidneyB_RBC = AKidneyB_RBC / VKidneyB
- CKidneyT_Free = AKidneyT_Free / VKidneyT
- CKidneyT_MT = AKidneyT_MT / VKidneyT
- CVRBB_Free = ARBB_Free / VRBB
- CVRBB_PP = ARBB_PP / VRBB
- CVRBB_RBC = ARBB_RBC / VRBB
- CRBT_Free = ARBT_Free / VRBT
- uptakeTotal_Lung = C3 * ALU
- uptake1_Lung = {0 if uptakeTotal_Lung + uptakeTotal_GI <= 0; C8 * uptakeTotal_Lung / (uptakeTotal_Lung + uptakeTotal_GI) if C7 * (uptakeTotal_Lung + uptakeTotal_GI) > C8; otherwise C7 * uptakeTotal_Lung}
- uptakeTotal_GI = C6 * AGILumen
- uptake2_Lung = uptakeTotal_Lung - uptake1_Lung
- uptake1_GI = {0 if uptakeTotal_Lung + uptakeTotal_GI <= 0; C8 * uptakeTotal_GI / (uptakeTotal_Lung + uptakeTotal_GI) if C7 * (uptakeTotal_Lung + uptakeTotal_GI) > C8; otherwise C7 * uptakeTotal_GI}
- uptake2_GI = uptakeTotal_GI - uptake1_GI

Parameters
AgeInit = 35; BWa (average bodyweight) = 88 10^3 gram; BWl (age-dependent bodyweight) = 88 10^3 gram; FVB (Fractional total blood volume) = 0.067 dimensionless; Iwa (Average adult liver weight) = 1.8 10^3 gram; FVLB (Fractional Liver Blood volume) = 0.11 dimensionless; kwa (Average adult kidney weight) = 0.31 10^3 gram; FVKB (Fractional kidney blood volume) = 0.36 dimensionless; FVRBB (Fractional RB blood volume) = 0.02182 dimensionless; FQL (fraction of blood flow to liver) = 0.25 dimensionless; FQK (fraction of blood flow to kidney) = 0.19 dimensionless; C5 (Fraction of Cd in GI tract to be absorbed) = 0.05 dimensionless
C7 (Fraction of Cd absorbed as CdMT) = 0.25 dimensionless; C3 (Rate constant of absorption of Cd in Lung to ETB) = 0.05 86400*second^-1; C4 (Rate constant of transfer of Cd in Lung to GI-tract) = 0.005 86400*second^-1; C6 (Rate constant of absorption of Cd in Intestine lumen to Liver Blood) = 0.05 86400*second^-1; C8 (Maximum CdMT absorption rate) = 1 86400*second^-1; k5 (Rate constant of dissociation of plasma protein-bound Cd (CdPP) into Free Cd and PP) = 20 86400*second^-1; k6 (Rate constant of association of Free Cd and PP to form CdPP) = 80 86400*second^-1; CX (Rate constant of sequestration of Free Cd into RBC) = 4 86400*second^-1; C16 (Rate constant of CdRBC turnover) = 0.012 86400*second^-1; f9 (Coefficient of CdMT efflux from Liver Tissue to Liver Blood relative to Liver Blood flow) = 5e-07 dimensionless; f10 (Coefficient of Free Cd efflux from Liver Tissue to Liver Blood relative to Liver Blood flow) = 1.98e-08 dimensionless; f11 (Coefficient of Free Cd influx from Liver Blood to Liver Tissue relative to Liver Blood flow) = 0.65 dimensionless
k12 (Rate constant of dissociation of CdMT into Free Cd and MT in Liver Tissue) = 20 86400*second^-1; k13 (Rate constant of association of Free Cd and MT to form CdMT in Liver Tissue) = 667 86400*second^-1; C15 (Rate constant of Free Cd excretion from Liver Tissue to feces via bile) = 0.00165 86400*second^-1; f15 (Coefficient of CdMT filtration from Kidney Blood to Filtrate relative to Kidney Blood flow) = 0.023 dimensionless; f16 (Coefficient of Free Cd filtration from Kidney Blood to Filtrate relative to Kidney Blood flow) = 0.099 dimensionless; C17x (Age-dependent rate constant of CdMT reabsorption from Filtrate to Kidney Tissue) = 0.95 86400*second^-1; k18 (Rate constant of Free Cd excretion from Filtrate to urine) = 1 86400*second^-1; C21 (Coefficient of increase of rate constant of Free Cd and CdMT excretion from Kidney Tissue to urine for age >30 (unit in /d y)) = 7.7e-07; C19x (Age-dependent rate constant of Free Cd and CdMT excretion from Kidney Tissue to urine) = 9.8e-05 86400*second^-1; k20 (Rate constant of dissociation of CdMT in Kidney Tissue into Free Cd and MT in Kidney Tissue) = 20 86400*second^-1; k21 (Rate constant of association of Free Cd and MT to form CdMT in Kidney Tissue) = 11.11 86400*second^-1; f22 (Coefficient of Free Cd efflux from Kidney Tissue to Kidney Blood relative to Kidney Blood flow) = 4e-09 dimensionless
f23 (Coefficient of Free Cd efflux from RB Tissue to RB Blood relative to RB Blood flow) = 2e-05 dimensionless; f24 (Coefficient of Free Cd influx from RB Blood to RB Tissue relative to RB Blood flow) = 1 dimensionless; C11 (Rate constant of Cd excretion from RB Tissue to feces representing fecal Cd sourced from intestine excretion and intestine wall sloughing) = 0.0001 86400*second^-1; PP (Free plasma protein) = 1 dimensionless; RBC (Free red blood cells) = 1 dimensionless; MTL (Free Metallothionine in Liver Tissue) = 1 dimensionless; MTK (Free Metallothionine in Kidney Tissue) = 1 dimensionless